Organism: Datura stramonium (Jimsonweed) (Common thornapple)

Member: Tropinone synthase, gene CYP82M3, UniProt A0A9Y1E1K8, EC 1.14.14.194
  (S)-4-(1-methylpyrrolidin-2-yl)-3-oxobutanoate + reduced [NADPH--hemoprotein reductase] + O2 => (+)-ecgonone + oxidized [NADPH--hemoprotein reductase] + 2 H2O + H(+) [RHEA:85255]
  Cofactors: heme
  Location: Membrane; Single-pass membrane protein. Endoplasmic reticulum
  Evidence for the pathway: by similarity
Member: 3-oxoglutarate synthase, gene OGAS, UniProt A0A5J6BTX3, EC 2.3.1.333
  2 malonyl-CoA + H2O => 3-oxoglutarate + CO2 + 2 CoA [RHEA:85355] PMID:31492848
  Function: Non-canonical type III polyketide synthase involved in the biosynthesis of tropane (e.g. hyoscyamine, littorine and scopolamine) and pyrrolidine (e.g. hygrine and cuscohygrine) alkaloids natural products, acting as toxic repellents against herbivorous predators and exhibiting antispasmodic, stimulant, anticholinergic and psychoactive effects in medical use (PubMed:31492848). Catalyzes the formation of 3-oxoglutarate from malonyl-CoA, which subsequently undergoes a non-enzymatic Mannich-like condensation with 1-methylpyrrolinium to produce 4-(1-methylpyrrolidin-2-yl)-3-oxobutanoate, a precursor of various tropinone-derived alkaloids in Solanaceae (PubMed:31492848).
  Evidence for the pathway: experimental (PMID:31492848)
Member: Putrescine N-methyltransferase, gene PMT, UniProt Q70EW6, EC 2.1.1.53
  putrescine + S-adenosyl-L-methionine => N-methylputrescine + S-adenosyl-L-homocysteine + H(+) [RHEA:15037] PMID:17221359
  Evidence for the pathway: experimental (PMID:17221359)
Member: Tropinone reductase 1, gene TR1, UniProt P50162, EC 1.1.1.206
  tropinone + NADPH + H(+) => tropine + NADP(+) [RHEA:18357] PMID:8415746
  Evidence for the pathway: experimental (PMID:8415746)
Member: Tropinone reductase 2, gene TR2, UniProt P50163, EC 1.1.1.236
  tropinone + NADPH + H(+) => pseudotropine + NADP(+) [RHEA:24244] PMID:8415746
  Evidence for the pathway: experimental (PMID:8415746)

Pathway: tropane alkaloid biosynthesis (alkaloid biosynthesis) in Datura stramonium (Jimsonweed) (Common thornapple).
